Lung Alveolar Cell (LAC) miRNome and Gene Expression Profile of the SP-A-KO Mice After Infection With and Without Rescue With Human Surfactant Protein-A2 (1A0)
The Lung Alveolar Cell (LAC) miRNome and Gene Expression Profile of the SP-A-KO Mice After Infection With and Without Rescue With Human Surfactant Protein-A2 (1A0). Nithyananda Thorenoor, et al. Front Immunol. 2022;13:854434. PMC9283764, F4

Ingenuity pathway analysis. Biological networks for the TNF signaling of genes with ≥2-fold changes in their expression level are shown for the KO LAC of both sexes at 6 h after infection. Direct and indirect gene interactions are marked with solid and dashed lines, respectively. Networks on the left and right show one pathway for male mice and two pathways for female mice, respectively. The different shapes depict different functional classes as follows: Square and concentric (double) circles denote cytokines and complex/groups, respectively. Diamonds denote peptidases and enzymes. Ovals denote transmembrane receptors and transcription regulators; triangle, kinases and phosphatases; rectangles, ion channels, G-protein-coupled receptors, and ligand-dependent nuclear receptors; and trapezoids, microRNAs and transporters.

Possible Homo sapiens genes, matched automatically to the figure's text: GATM, AHR, PPARG, TNF, TBP, RAB14, HCST, FGF13, PPARD, SCARB2, SNAP29, CENPE
